PhoB regulon
Pseudomonas fluorescens Pf0-1, CollecTF

Regulator gene: Q3K4G1

Activated targets (3):
- Pfl01_5615: site CTTTCATCCAATTGTCA at NC_007492.2:6290673-6290689, Consensus search, qRT-PCR [RNA], PMID 16517638; site TTGTCATATTTCAGCCA at NC_007492.2:6290662-6290678, Consensus search, qRT-PCR [RNA], PMID 16517638
- Pfl01_5179: site CTGCAACGAAAGCGTCA at NC_007492.2:5823987-5824003, Consensus search, qRT-PCR [RNA], PMID 16517638
- Pfl01_0796: site GTGTCACACCCCTTTCA at NC_007492.2:936350-936366, Consensus search, Luciferase reporter assay, qRT-PCR [RNA], Site directed mutagenesis, PMID 16517638
